# Ecsit complex (Ecsit2, Smad1, Smad4)

Organism: Mus musculus
Source: CORUM
Cell line: Bmp-responsive P19 cells
Purification: anti bait coimmunoprecipitation
Reference: PMID 14633973

Ecsit is a cytosolic adaptor protein essential for inflammatory response and embryonic development via the Toll-like and BMP (bone morphogenetic protein) signal transduction pathways, respectively. The authors focused on Ecsit2 because it is the only Ecsit isoform expressed in P19 cells. The authors describe that in resting cells, Ecsit binds constitutively to Smad4 and the Ecsit:Smad4 complex binds to promoters of certain target genes, without activating transcription. When the Bmp pathway is activated, phosphorylated Smad1 translocates to the nucleus and binds to the Ecsit:Smad4 complex to form a higher-order complex containing Ecsit, Smad1, and Smad4.

Subunits (3):
- Smad1 (SMAD family member 1): Mothers against decapentaplegic homolog 1
- Smad4 (SMAD family member 4): Mothers against decapentaplegic homolog 4
- Ecsit (ECSIT signalling integrator): Evolutionarily conserved signaling intermediate in Toll pathway, mitochondrial

Functions: regulation of RNA biosynthetic process; regulation of transcription, DNA-templated; DNA binding; nucleus; BMP signaling pathway; SMAD protein signal transduction
